Sulfur metabolism in Allochromatium vinosum (strain ATCC 17899 / DSM 180 / NBRC 103801 / NCIMB 10441 / D) (Chromatium vinosum)

Class: Energy metabolism

Member: Sulfur carrier protein DsrE2, gene dsrE2 (Alvin_2601), UniProt D3RPC1
  Location: Cell membrane; Multi-pass membrane protein
  Function: Sulfur carrier protein probably involved in sulfur trafficking for oxidative dissimilatory sulfur metabolism. May be a component of a cytoplasmic sulfur relay system delivering sulfur to DsrC. Binds sulfur in the presence of sulfide in vitro.
  Evidence for the pathway: curator inference (PMID:24648525)
Member: Sulfurtransferase Alvin_2599, gene rhd_2599 (Alvin_2599), UniProt D3RPB9, EC 2.8.1.-
  Location: Cytoplasm
  Function: Sulfur carrier protein involved in sulfur trafficking for oxidative dissimilatory sulfur metabolism. Component of a sulfur relay system that starts with the sulfur-mobilizing rhodanese-like protein Rhd_2599 (Alvin_2599), which transfers the sulfur from a low-molecular-weight thiol, maybe glutathione, to the TusA protein (Alvin_2600); TusA serves as the sulfur donor for DsrEFH, which persulfurates DsrC; persulfurated DsrC very probably serves as a direct substrate for reverse-acting sulfite reductase, DsrAB. Is able to catalyze the sulfur transfer reaction from thiosulfate or glutathione (GSSH) to cyanide in vitro, however, thiosulfate is unlikely an in vivo substrate.
  Evidence for the pathway: curator inference (PMID:24648525)
Member: Sulfur carrier protein TusA, gene tusA (Alvin_2600), UniProt D3RPC0
  Location: Cytoplasm
  Function: Sulfur carrier protein involved in sulfur trafficking for oxidative dissimilatory sulfur metabolism. Component of a sulfur relay system that starts with the sulfur-mobilizing rhodanese-like protein Rhd_2599 (Alvin_2599), which transfers the sulfur from a low-molecular-weight thiol, maybe glutathione, to the TusA protein (Alvin_2600); TusA serves as the sulfur donor for DsrEFH, which persulfurates DsrC; persulfurated DsrC very probably serves as a direct substrate for reverse-acting sulfite reductase, DsrAB. TusA seems to be not exclusively dedicated to sulfur oxidation and may have other important roles in the cell. Might also act as a sulfur mediator required for 2-thiouridine formation of tRNA.
  Evidence for the pathway: curator inference (PMID:24648525)
